Pathway: protein lipoylation via endogenous pathway
Organism: Eremothecium gossypii (strain ATCC 10895 / CBS 109.51 / FGSC 9923 / NRRL Y-1056) (Yeast) (Ashbya gossypii)

Class: Protein modification

Sub-pathway: protein N(6)-(lipoyl)lysine from octanoyl-[acyl-carrier-protein]
Step 2 of 2: Lipoyl synthase, mitochondrial, gene AGR231C, UniProt Q74ZH6, EC 2.8.1.8
  [[Fe-S] cluster scaffold protein carrying a second [4Fe-4S](2+) cluster] + N(6)-octanoyl-L-lysyl-[protein] + 2 oxidized [2Fe-2S]-[ferredoxin] + 2 S-adenosyl-L-methionine + 4 H(+) = [[Fe-S] cluster scaffold protein] + N(6)-[(R)-dihydrolipoyl]-L-lysyl-[protein] + 4 Fe(3+) + 2 hydrogen sulfide + 2 5'-deoxyadenosine + 2 L-methionine + 2 reduced [2Fe-2S]-[ferredoxin] [RHEA:16585]
  Cofactors: [4Fe-4S] cluster
  Location: Mitochondrion
  Function: Catalyzes the radical-mediated insertion of two sulfur atoms into the C-6 and C-8 positions of the octanoyl moiety bound to the lipoyl domains of lipoate-dependent enzymes, thereby converting the octanoylated domains into lipoylated derivatives.
  Evidence for the pathway: by sequence model
